Organism: Human adenovirus C serotype 5 (HAdV-5) (Human adenovirus 5)
Source: UbiBrowser, known E3 ligase substrates

Substrates (4):
- ITGA3: PMID 22199232
- LIG4: PMID 22199232
- MRE11: PMID 22199232
- TP53: PMID 22199232

E3 family: Other
E3 ubiquitin ligase: E4
